Curated chemical-gene interactions, Comparative Toxicogenomics Database (part 2 of 2)
Organism: Rattus norvegicus

- liquiritin inhibits the reaction [the compound results in decreased expression of TXNRD2 protein] (PMID 29908794)

Effects on cell and tissue processes:
- the compound results in increased astrocyte activation, in Cerebral Cortex (PMID 36336098)
- the compound results in increased astrocyte activation, in Hippocampus (PMID 36336098)
- liquiritigenin inhibits the reaction [the compound results in decreased ATP biosynthetic process], in Liver (PMID 31589899)
- liquiritin inhibits the reaction [the compound results in decreased ATP biosynthetic process], in Liver (PMID 31589899)
- the compound results in decreased ATP biosynthetic process, in Liver (PMID 31589899)
- the compound affects ATP metabolic process, in Lung (PMID 39127353)
- [the compound affects ATP metabolic process] which results in decreased abundance of Adenosine Triphosphate, in Lung (PMID 39127353)
- TRAF6 protein inhibits the reaction [[the compound affects ATP metabolic process] which results in decreased abundance of Adenosine Triphosphate], in Lung (PMID 39127353)
- liquiritigenin inhibits the reaction [the compound results in increased bilirubin transport], in Serum (PMID 31589899)
- liquiritin inhibits the reaction [the compound results in increased bilirubin transport], in Serum (PMID 31589899)
- the compound results in increased bilirubin transport, in Serum (PMID 31589899)
- the compound results in increased cell population proliferation, in Fibroblasts (PMID 24947524)
- Melatonin inhibits the reaction [the compound results in decreased cellular metabolic process], in Liver, Capillaries, Endothelial Cells, Cells, Cultured (PMID 37350538)
- the compound results in decreased cellular metabolic process, in Liver, Capillaries, Endothelial Cells, Cells, Cultured (PMID 37350538)
- SIRT3 protein affects the reaction [Melatonin inhibits the reaction [the compound results in decreased cellular metabolic process]], in Liver, Capillaries, Endothelial Cells, Cells, Cultured (PMID 37350538)
- the compound results in increased collagen fibril organization, in Cardiovascular System (PMID 36414118)
- the compound results in increased collagen fibril organization, in Heart Ventricles, Myocytes, Cardiac (PMID 39127353)
- the compound results in increased collagen fibril organization, in Pulmonary Artery (PMID 39127353)
- [the compound results in increased collagen fibril organization] which results in increased expression of COL4A1 protein, in Cardiovascular System (PMID 36414118)
- [the compound results in increased collagen fibril organization] which results in increased expression of FN1 protein, in Cardiovascular System (PMID 36414118)
- Sevoflurane inhibits the reaction [the compound results in increased collagen fibril organization], in Heart Ventricles, Myocytes, Cardiac (PMID 39127353)
- Sevoflurane inhibits the reaction [the compound results in increased collagen fibril organization], in Pulmonary Artery (PMID 39127353)
- TRAF6 protein inhibits the reaction [Sevoflurane inhibits the reaction [the compound results in increased collagen fibril organization]], in Heart Ventricles, Myocytes, Cardiac (PMID 39127353)
- TRAF6 protein inhibits the reaction [Sevoflurane inhibits the reaction [the compound results in increased collagen fibril organization]], in Pulmonary Artery (PMID 39127353)
- Melatonin inhibits the reaction [[the compound results in increased detection of oxidative stress] which results in decreased glutathione transferase activity], in Liver (PMID 37350538)
- Melatonin inhibits the reaction [[the compound results in increased detection of oxidative stress] which results in increased abundance of Malondialdehyde], in Liver (PMID 37350538)
- Melatonin inhibits the reaction [[the compound results in increased detection of oxidative stress] which results in increased abundance of Reactive Oxygen Species], in Liver (PMID 37350538)
- Melatonin inhibits the reaction [[the compound results in increased detection of oxidative stress] which results in increased abundance of Reactive Oxygen Species], in Liver, Capillaries, Endothelial Cells, Cells, Cultured, Intracellular Space (PMID 37350538)
- the compound results in increased detection of oxidative stress (PMID 25460361)
- the compound results in increased detection of oxidative stress, in Liver (PMID 37350538)
- the compound results in increased detection of oxidative stress, in Liver, Capillaries, Endothelial Cells, Cells, Cultured (PMID 37350538)
- [the compound results in increased detection of oxidative stress] which results in decreased glutathione transferase activity, in Liver (PMID 37350538)
- [the compound results in increased detection of oxidative stress] which results in increased abundance of Malondialdehyde, in Liver (PMID 37350538)
- [the compound results in increased detection of oxidative stress] which results in increased abundance of Reactive Oxygen Species, in Liver (PMID 37350538)
- [the compound results in increased detection of oxidative stress] which results in increased abundance of Reactive Oxygen Species, in Liver, Capillaries, Endothelial Cells, Cells, Cultured, Intracellular Space (PMID 37350538)
- SIRT3 protein affects the reaction [Melatonin inhibits the reaction [[the compound results in increased detection of oxidative stress] which results in increased abundance of Reactive Oxygen Species]], in Liver, Capillaries, Endothelial Cells, Cells, Cultured, Intracellular Space (PMID 37350538)
- the compound affects developmental process, in Placenta (PMID 30825512)
- the compound affects developmental process, in Body Regions (PMID 30825512)
- the compound affects embryonic placenta development, in Placenta (PMID 30825512)
- the compound results in decreased embryonic process involved in female pregnancy, in Fetus (PMID 32682830)
- [the compound results in decreased embryonic process involved in female pregnancy] which results in increased negative regulation of multicellular organism growth, in Fetus (PMID 32682830)
- [the compound results in decreased embryonic process involved in female pregnancy] which results in increased negative regulation of organ growth, in Fetus, Liver (PMID 32682830)
- the compound results in decreased endoplasmic reticulum organization, in Fetus, Liver, Hepatocytes (PMID 30825512)
- liquiritigenin inhibits the reaction [the compound results in increased glutathione metabolic process], in Liver (PMID 29908794)
- liquiritigenin inhibits the reaction [[the compound results in increased glutathione metabolic process] which results in decreased abundance of Glutathione], in Liver (PMID 29908794)
- liquiritigenin inhibits the reaction [[the compound results in increased glutathione metabolic process] which results in increased abundance of Glutathione Disulfide], in Liver (PMID 29908794)
- liquiritin inhibits the reaction [the compound results in increased glutathione metabolic process], in Liver (PMID 29908794)
- liquiritin inhibits the reaction [[the compound results in increased glutathione metabolic process] which results in decreased abundance of Glutathione], in Liver (PMID 29908794)
- liquiritin inhibits the reaction [[the compound results in increased glutathione metabolic process] which results in increased abundance of Glutathione Disulfide], in Liver (PMID 29908794)
- the compound results in increased glutathione metabolic process, in Liver (PMID 29908794)
- [the compound results in increased glutathione metabolic process] which results in decreased abundance of Glutathione, in Liver (PMID 29908794)
- [the compound results in increased glutathione metabolic process] which results in increased abundance of Glutathione Disulfide, in Liver (PMID 29908794)
- Melatonin inhibits the reaction [the compound results in decreased glutathione transferase activity], in Liver (PMID 37350538)
- the compound results in decreased glutathione transferase activity, in Liver (PMID 37350538)
- liquiritigenin inhibits the reaction [the compound results in increased L-aspartate:2-oxoglutarate aminotransferase activity], in Serum (PMID 31589899)
- liquiritin inhibits the reaction [the compound results in increased L-aspartate:2-oxoglutarate aminotransferase activity], in Serum (PMID 31589899)
- the compound results in increased L-aspartate:2-oxoglutarate aminotransferase activity, in Serum (PMID 31589899)
- liquiritigenin inhibits the reaction [the compound results in increased leukocyte migration involved in immune response], in Hepatocytes (PMID 31589899)
- liquiritin inhibits the reaction [the compound results in increased leukocyte migration involved in immune response], in Hepatocytes (PMID 31589899)
- the compound results in increased leukocyte migration involved in immune response, in Hepatocytes (PMID 31589899)
- the compound results in increased lipid biosynthetic process, in Liver (PMID 30825512)
- Curcumin analog inhibits the reaction [[the compound results in increased lipid catabolic process] which results in increased abundance of Malondialdehyde], in Heart Ventricles (PMID 31407471)
- the compound results in increased lipid catabolic process, in Heart Ventricles (PMID 31407471)
- [the compound results in increased lipid catabolic process] which results in increased abundance of Malondialdehyde, in Heart Ventricles (PMID 31407471)
- liquiritigenin inhibits the reaction [the compound results in increased lipid oxidation], in Liver (PMID 29908794)
- liquiritigenin inhibits the reaction [[the compound results in increased lipid oxidation] which results in increased abundance of 4-hydroxy-2-nonenal], in Liver (PMID 29908794)
- liquiritigenin inhibits the reaction [[the compound results in increased lipid oxidation] which results in increased abundance of Malondialdehyde], in Liver (PMID 29908794)
- liquiritin inhibits the reaction [the compound results in increased lipid oxidation], in Liver (PMID 29908794)
- liquiritin inhibits the reaction [[the compound results in increased lipid oxidation] which results in increased abundance of 4-hydroxy-2-nonenal], in Liver (PMID 29908794)
- liquiritin inhibits the reaction [[the compound results in increased lipid oxidation] which results in increased abundance of Malondialdehyde], in Liver (PMID 29908794)
- the compound results in increased lipid oxidation, in Liver (PMID 29908794)
- [the compound results in increased lipid oxidation] which results in increased abundance of 4-hydroxy-2-nonenal, in Liver (PMID 29908794)
- [the compound results in increased lipid oxidation] which results in increased abundance of Malondialdehyde, in Liver (PMID 29908794)
- the compound results in decreased maintenance of cell number, in Liver, Hepatocytes (PMID 30825512)
- the compound affects maternal placenta development, in Placenta (PMID 30825512)
- the compound results in decreased maternal process involved in female pregnancy, in Body Regions (PMID 32682830)
- [the compound results in decreased maternal process involved in female pregnancy] which results in increased negative regulation of multicellular organism growth, in Body Regions (PMID 32682830)
- [the compound results in decreased maternal process involved in female pregnancy] which results in increased negative regulation of organ growth, in Placenta (PMID 32682830)
- liquiritigenin inhibits the reaction [the compound results in decreased mitochondrion organization], in Liver (PMID 31589899)
- liquiritin inhibits the reaction [the compound results in decreased mitochondrion organization], in Liver (PMID 31589899)
- the compound results in decreased mitochondrion organization, in Fetus, Liver, Hepatocytes (PMID 30825512)
- the compound results in decreased mitochondrion organization, in Liver (PMID 31589899)
- the compound results in decreased mitochondrion organization, in Lung, Mitochondria (PMID 39127353)
- Sevoflurane inhibits the reaction [the compound results in decreased mitochondrion organization], in Lung, Mitochondria (PMID 39127353)
- TRAF6 protein inhibits the reaction [Sevoflurane inhibits the reaction [the compound results in decreased mitochondrion organization]], in Lung, Mitochondria (PMID 39127353)
- Melatonin inhibits the reaction [[the compound affects mucopolysaccharide metabolic process] which results in increased abundance of Hyaluronic Acid], in Serum (PMID 37350538)
- the compound affects mucopolysaccharide metabolic process, in Serum (PMID 37350538)
- [the compound affects mucopolysaccharide metabolic process] which results in increased abundance of Hyaluronic Acid, in Serum (PMID 37350538)
- liquiritigenin inhibits the reaction [the compound results in increased necrotic cell death], in Hepatocytes (PMID 31589899)
- liquiritin inhibits the reaction [the compound results in increased necrotic cell death], in Hepatocytes (PMID 31589899)
- the compound results in increased necrotic cell death, in Hepatocytes (PMID 31589899)
- liquiritigenin inhibits the reaction [the compound results in increased negative regulation of protein import into nucleus], in Liver (PMID 29908794)
- liquiritigenin inhibits the reaction [[the compound results in increased negative regulation of protein import into nucleus] which affects the localization of NFE2L2 protein], in Liver (PMID 29908794)
- liquiritin inhibits the reaction [the compound results in increased negative regulation of protein import into nucleus], in Liver (PMID 29908794)
- liquiritin inhibits the reaction [[the compound results in increased negative regulation of protein import into nucleus] which affects the localization of NFE2L2 protein], in Liver (PMID 29908794)
- the compound results in increased negative regulation of protein import into nucleus, in Liver (PMID 29908794)
- [the compound results in increased negative regulation of protein import into nucleus] which affects the localization of NFE2L2 protein, in Liver (PMID 29908794)
- liquiritigenin inhibits the reaction [the compound results in increased negative regulation of superoxide dismutase activity], in Liver (PMID 29908794)
- liquiritin inhibits the reaction [the compound results in increased negative regulation of superoxide dismutase activity], in Liver (PMID 29908794)
- the compound results in increased negative regulation of superoxide dismutase activity, in Liver (PMID 29908794)
- liquiritigenin inhibits the reaction [the compound results in increased positive regulation of cellular extravasation], in Liver, Leukocytes (PMID 29908794)
- liquiritin inhibits the reaction [the compound results in increased positive regulation of cellular extravasation], in Liver, Leukocytes (PMID 29908794)
- the compound results in increased positive regulation of cellular extravasation, in Liver, Leukocytes (PMID 29908794)
- the compound results in increased positive regulation of collagen biosynthetic process, in Pulmonary Artery (PMID 27870162)
- the compound results in increased positive regulation of extracellular matrix assembly, in Pulmonary Artery (PMID 27870162)
- liquiritigenin inhibits the reaction [the compound results in increased positive regulation of necrotic cell death], in Liver, Hepatocytes (PMID 29908794)
- liquiritin inhibits the reaction [the compound results in increased positive regulation of necrotic cell death], in Liver, Hepatocytes (PMID 29908794)
- the compound results in increased positive regulation of necrotic cell death, in Liver, Hepatocytes (PMID 29908794, 31504964)
- the compound results in increased positive regulation of protein localization to nucleus, in Fetus, Liver (PMID 32682830)
- [the compound results in increased positive regulation of protein localization to nucleus] which affects the localization of NR1I2 protein, in Fetus, Liver (PMID 32682830)
- liquiritigenin inhibits the reaction [the compound results in increased positive regulation of reactive oxygen species biosynthetic process], in Liver (PMID 29908794)
- liquiritin inhibits the reaction [the compound results in increased positive regulation of reactive oxygen species biosynthetic process], in Liver (PMID 29908794)
- the compound results in increased positive regulation of reactive oxygen species biosynthetic process, in Liver (PMID 29908794)
- the compound promotes the reaction [Phenylephrine results in increased positive regulation of vasoconstriction], in Pulmonary Artery (PMID 36942326)
- Propylthiouracil inhibits the reaction [the compound promotes the reaction [Phenylephrine results in increased positive regulation of vasoconstriction]], in Pulmonary Artery (PMID 36942326)
- the compound affects protein import into nucleus, in Lung (PMID 39127353)
- [the compound affects protein import into nucleus] which results in increased import of RELA protein, in Lung (PMID 39127353)
- Sevoflurane inhibits the reaction [[the compound affects protein import into nucleus] which results in increased import of RELA protein], in Lung (PMID 39127353)
- TRAF6 protein inhibits the reaction [Sevoflurane inhibits the reaction [[the compound affects protein import into nucleus] which results in increased import of RELA protein]], in Lung (PMID 39127353)
- liquiritigenin inhibits the reaction [the compound results in increased reactive oxygen species biosynthetic process], in Liver (PMID 31589899)
- liquiritin inhibits the reaction [the compound results in increased reactive oxygen species biosynthetic process], in Liver (PMID 31589899)
- the compound results in increased reactive oxygen species biosynthetic process, in Pulmonary Artery, Adventitia (PMID 24947524)
- the compound results in increased reactive oxygen species biosynthetic process, in Pulmonary Artery, Arterioles (PMID 24835767)
- the compound results in increased reactive oxygen species biosynthetic process, in Liver (PMID 31589899)
- the compound affects regulation of systemic arterial blood pressure (PMID 25460361)
- the compound affects regulation of systemic arterial blood pressure, in Pulmonary Artery (PMID 31734320)
- Quercetin affects the reaction [the compound affects regulation of systemic arterial blood pressure] (PMID 25460361)
- [the compound co-treated with bisindolylmaleimide I] inhibits the reaction [Phenylephrine results in increased vasoconstriction], in Lung (PMID 17179254)
- [the compound co-treated with bisindolylmaleimide I] inhibits the reaction [Propofol results in increased vasoconstriction], in Lung (PMID 17179254)
- [the compound co-treated with calphostin C] inhibits the reaction [Propofol results in increased vasoconstriction], in Lung (PMID 17179254)
- [the compound co-treated with Phenylephrine co-treated with Propofol] results in increased vasoconstriction, in Lung (PMID 17179254)
- [the compound co-treated with Phenylephrine] results in increased vasoconstriction, in Lung (PMID 17179254)
- the compound inhibits the reaction [Acetylcholine results in increased vasodilation], in Pulmonary Artery (PMID 25460361)

Compound: Monocrotaline (MeSH D016686)
